formamidase
KEGG ortholog K01455
Symbol: fmdA
EC: 3.5.1.49

Reactions catalysed:
Formamide + H2O <=> Formate + Ammonia (R00524)

Pathways:
Cyanoamino acid metabolism (map00460)
Glyoxylate and dicarboxylate metabolism (map00630)
Nitrogen metabolism (map00910)
Metabolic pathways (map01100)
Carbon metabolism (map01200)

Functional classification:
Enzymes > 3. Hydrolases > 3.5  Acting on carbon-nitrogen bonds, other than peptide bonds > 3.5.1  In linear amides > 3.5.1.49  formamidase

Genes in model organisms:
Arabidopsis thaliana (thale cress): AT4G37550, AT4G37560
Schizosaccharomyces pombe (fission yeast): SPOM_SPAC869.04
Oryza sativa japonica (Japanese rice): 4326894

Cross-references:
COG: COG2421
GO: 0004328

References:
Wyborn NR et al. Molecular characterisation of formamidase from Methylophilus methylotrophus. Eur J Biochem 240:314-22 (1996) PMID:8841393
